A biosynthetic gene cluster
Organism: Streptomyces sp. (NCBI taxon 1931)
Biosynthetic class: NRPS, Type I
Locus: MT813120.1, positions 1-41818
Annotation: completeness unknown, quality questionable.

Genes, in cluster order
- QRG35011.1: ATP-binding cassette domain-containing protein. predicted role: transport
- QRG35012.1: ABC transporter permease. predicted role: transport
- copA (QRG35013.1): NRPS. predicted role: biosynthetic; domain order Condensation_Starter - AMP-binding - PCP - Epimerization - TIGR01720 - Condensation_DCL - AMP-binding - PCP - Epimerization - TIGR01720 - NRPS-COM_Cterm
- copB (QRG35014.1): NRPS. predicted role: biosynthetic; domain order NRPS-COM_Nterm - Cglyc - AMP-binding - PCP - Epimerization - TIGR01720 - Cglyc - AMP-binding - PCP - Condensation_LCL - AMP-binding - PCP - Condensation_LCL - AMP-binding - PCP - Thioesterase
- QRG35015.1: MbtH family protein. predicted role: biosynthetic, additional
- copC (QRG35016.1): acyl carrier protein. predicted role: biosynthetic, additional; domain order PP-binding
- QRG35017.1: DUF3995 domain-containing protein
- copD (QRG35018.1): 2,3-diaminopropionate biosynthesis protein SbnA. predicted role: biosynthetic, additional; domains PALP
- copE (QRG35019.1): 2,3-diaminopropionate biosynthesis protein SbnB. predicted role: biosynthetic, additional
- copF (QRG35020.1): 3-oxoacyl-[acyl-carrier-protein] reductase. predicted role: biosynthetic, additional; domain order PKS_KR
- copG (QRG35021.1): hypothetical protein
- copH (QRG35022.1): beta-hydroxyacyl-ACP dehydratase. predicted role: biosynthetic, additional
- copI (QRG35023.1): acyl carrier protein. predicted role: biosynthetic, additional; domain order PP-binding
- copJ (QRG35024.1): beta-ketoacyl-[acyl-carrier-protein] synthase family protein. predicted role: biosynthetic, additional; domain order PKS_KS(Iterative-KS)
- copK (QRG35025.1): hypothetical protein. predicted role: biosynthetic, additional; domain order PKS_KS(Modular-KS)
- copL (QRG35026.1): hypothetical protein. predicted role: biosynthetic; domain order PKS_KS(Iterative-KS)
- copM (QRG35027.1): beta-ketoacyl synthase. predicted role: biosynthetic, additional; domains ketoacyl-synt
- QRG35028.1: alpha/beta fold hydrolase. predicted role: biosynthetic, additional; domains Abhydrolase_6
- copN (QRG35029.1): disulfide bond formation protein DsbA
- copO (QRG35030.1): hypothetical protein
- copP (QRG35031.1): methylaspartate mutase
- QRG35032.1: hypothetical protein
- QRG35033.1: thioesterase. predicted role: biosynthetic, additional; domain order Thioesterase

Assembly line
Modules named Unk have no recorded position, so they may be out of order or listed twice.
Module Unk01 on copA (NRPS type1): adenylation selecting alanine [Structure-based inference [PMID 33497210]]
Module Unk02 on copA (NRPS type1): adenylation selecting serine [Structure-based inference [PMID 33497210]]
Module Unk03 on copB (NRPS type1): adenylation selecting leucine [Structure-based inference [PMID 33497210]]
Module Unk04 on copB (NRPS type1): adenylation selecting valine [Structure-based inference [PMID 33497210]]
Module Unk05 on copB (NRPS type1): adenylation selecting 2,3-diaminopropionic acid [Structure-based inference [PMID 33497210]]
Module Unk06 on copB (NRPS type1): adenylation selecting 3S-methylaspartic acid [Structure-based inference [PMID 33497210]]

References: PMID 33497210, doi:10.1021/acs.jnatprod.0c00864

This cluster makes coprisamide C, coprisamide D (MIBiG BGC0002378).

Compounds
- coprisamide C: SMILES CC(C)C/C=C/C=C\C1=CC=CC=C1/C=C/C(=O)N[C@H](C)C(=O)N[C@@H]1COC(=O)[C@H]([C@H](C)C(=O)O)NC(=O)[C@H](CNC(=O)[C@@H](N)C(C)C)NC(=O)[C@H](C(C)C)NC(=O)[C@@H](CC(C)C)NC1=O; database ids npatlas:NPA033318
- coprisamide D: SMILES CC(C)C/C=C/C=C/C1=CC=CC=C1/C=C/C(=O)N[C@H](C)C(=O)N[C@@H]1COC(=O)[C@H]([C@H](C)C(=O)O)NC(=O)[C@H](CNC(=O)[C@@H](N)C(C)C)NC(=O)[C@H](C(C)C)NC(=O)[C@@H](CC(C)C)NC1=O; database ids npatlas:NPA033319